# L-arginine:NADP+ oxidoreductase (deaminating)
KEGG reaction R11032

[Equation]
5-Guanidino-2-oxopentanoate + NADPH + H+ + Ammonia <=> L-Arginine + NADP+ + H2O

[Compounds]
- H2O (C00001, H2O)
- NADPH (C00005, C21H30N7O17P3)
- NADP+ (C00006, C21H29N7O17P3)
- Ammonia (C00014, NH3)
- L-Arginine (C00062, C6H14N4O2)
- H+ (C00080, H)
- 5-Guanidino-2-oxopentanoate (C03771, C6H11N3O3)

[Substrate-product pairs]
- NADPH / NADP+ (RC00001)
- L-Arginine / 5-Guanidino-2-oxopentanoate (RC00006)

[Pathways]
- D-Amino acid metabolism (map00470)
- Metabolic pathways (map01100)

[Modules]
- D-Arginine racemization, D-arginine => L-arginine (M00947)

[Enzymes]
- L-arginine dehydrogenase (EC 1.4.1.25)

[Orthologs]
- L-arginine dehydrogenase (dauB, K19744)

[Comment]
- L-arginine dehydrogenase

[Cross-references]
- RHEA: 47639
